Relations of Homo sapiens TGFB2 in Comparative Toxicogenomics Database, through Pathway Commons
Pathway Commons computed the links between genes from records about chemicals. Many just mean that two genes share a chemical or a treatment in the cited papers.

TGFB2 changes the state of COL1A2; EP300; SMAD2; SMAD3.
TGFB2 controls expression of ACTA2; BCL2 [PMID 20606027]; COL1A1; COL1A2; EP300; FN1; HIF1A [PMID 32980322]; TP53 [PMID 32980322]; XIAP [PMID 20606027].
TGFB2 has its expression controlled by CAV1 [PMID 35349355]; EGF [PMID 24758408]; ESR2 [PMID 19059307, 20404318]; IFNG [PMID 16007204]; IL6; MIR26A1 [PMID 30402207]; NOG [PMID 27188386]; PPARA [PMID 19710929]; TGFB1 [PMID 30165855]; TNF [PMID 30547786].
TGFB2 has its state changed by ALDH1A1 [PMID 15970678, 16473924, 27793605]; ALDH1A2 [PMID 10862743, 12547725, 15970678, 16166285, 16368932, 16473924 and 5 more]; ALDH1A3 [PMID 15970678, 16207763, 16473924, 16836633, 17473173, 17526768 and 2 more]; CYP26A1 [PMID 15970678, 16473924, 18059332]; CYP26B1 [PMID 15970678, 16473924, 29379198]; HCAR2 [PMID 15970678, 16386710, 16473924]; HCAR3 [PMID 15970678, 16386710, 16473924]; HMOX1 [PMID 15970678, 16473924, 21660147]; IL1B; IL6; PPARG [PMID 15970678, 16473924]; PTGDS [PMID 15970678, 16386710, 16473924]; PTGS1 [PMID 15970678, 16386710, 16473924]; RDH10 [PMID 15970678, 16473924, 16982809]; SDR16C5 [PMID 15970678, 16473924, 27793605].
TGFB2 is affected by 1,1,1-Trichloro-2-(o-chlorophenyl)-2-(p-chlorophenyl)ethane [PMID 19371625]; 17alpha-ethynylestradiol [PMID 18936297, 20170705]; 17beta-estradiol [PMID 8390853, 11813992, 14699072, 15598610, 16474171, 17404688 and 10 more]; 17beta-hydroxy-5alpha-androstan-3-one [PMID 29581250]; 2,3,7,8-tetrachlorodibenzodioxine [PMID 1447203, 9787404, 19619570, 19933214, 21097750, 21131560 and 2 more]; 3-isobutyl-1-methyl-7H-xanthine [PMID 16997883]; 8-Br-cAMP [PMID 16997883]; AM-251 [PMID 27936102]; CGP 52608 [PMID 28238834]; Copper [PMID 30911355]; Dasatinib [PMID 20579391]; Enterolactone [PMID 19167446]; Licochalcone B [PMID 33647349]; Mercury [PMID 16823088]; Resveratrol [PMID 12002526, 19167446, 19371625, 25707573]; SB 203580 [PMID 18253093]; Zinc deficiency [PMID 16979875]; actinomycin D [PMID 18253093]; adenosine [PMID 34070360]; aflatoxin B1 [PMID 27153756, 32234424]; all-trans-retinoic acid [PMID 15955085, 15970678, 16007204, 16473924, 17196394, 20530235 and 1 more]; aristolochic acid A [PMID 33212167]; arsenite(3-) [PMID 15894712, 16085347, 23974009]; belinostat [PMID 23671600]; benzene [PMID 33064461].
TGFB2 is affected by benzo[a]pyrene [PMID 15034205, 15894712, 19181443, 19770486, 20106945, 21569818 and 5 more]; bisphenol A [PMID 16029874, 16474171, 19371625, 20170705, 25181051, 30816183 and 2 more]; cadmium dichloride [PMID 12634122]; calcitriol [PMID 16002434, 21592394, 26485663]; carbaryl [PMID 27829164]; chelator [PMID 30911355]; cisplatin [PMID 27392435, 30871063]; cobalt dichloride [PMID 24386269, 26314263]; copper(II) oxide [PMID 22077320]; cordycepin [PMID 34070360]; coumestrol [PMID 19167446]; crocidolite asbestos [PMID 28056339]; cyclosporin A [PMID 27989131, 34681664]; cylindrospermopsin [PMID 23726867]; dexamethasone [PMID 16997883]; dichloroacetic acid [PMID 33405312]; dichromium trioxide [PMID 12634122]; diclofenac [PMID 17379860]; dimethylarsinous acid [PMID 19945496, 20886546]; divanadium pentaoxide [PMID 17459161]; dorsomorphin [PMID 27188386]; endosulfan [PMID 29391264, 30090376]; geldanamycin [PMID 26705709]; gemcitabine [PMID 17039268]; genistein [PMID 16474171, 22228119].
TGFB2 is affected by hexadecanoic acid [PMID 30547786]; hydrogen peroxide [PMID 32980322]; lead diacetate [PMID 12634122]; lead(0) [PMID 28903495]; methylarsonous acid [PMID 19945496]; methylmercury chloride [PMID 28001369]; mono(2-ethylhexyl) phthalate [PMID 36695872]; nickel atom [PMID 24768652, 25583101]; nicotinamide [PMID 25707573]; obeticholic acid [PMID 27939613]; ochratoxin A [PMID 23208426, 23358140, 26314263, 28710020]; oleic acid [PMID 30547786]; ouabain [PMID 28795476]; ozone [PMID 31476115]; paracetamol [PMID 29067470]; paraquat [PMID 16854511, 34681664]; perfluorooctanoic acid [PMID 37302725]; phenethyl caffeate [PMID 16085347]; phenylmercury acetate [PMID 27188386]; phorbol 13-acetate 12-myristate [PMID 16979875]; pirinixic acid [PMID 19710929]; polychlorobiphenyl [PMID 16474171, 21334430]; potassium chromate [PMID 22714537]; progesterone [PMID 17404688, 20660070]; propanal [PMID 26079696].
TGFB2 is affected by raloxifene hydrochloride [PMID 14699072, 19059307, 21185374]; sodium arsenite [PMID 12634122, 20886546, 22199297, 22714537, 23732083, 29301061 and 4 more]; sodium chloride [PMID 26800359]; sodium tungstate [PMID 26164860]; styrene [PMID 16705669]; styrene oxide [PMID 16705669]; sunitinib [PMID 31533062]; tamibarotene [PMID 17611697]; tamoxifen [PMID 14699072, 19059307]; testosterone [PMID 21592394]; torcetrapib [PMID 23228038]; triadimefon [PMID 18976680, 26705709]; trichostatin A [PMID 24935251, 26705709]; triclosan [PMID 31714634, 34681664]; troglitazone [PMID 18253093]; valproic acid [PMID 23179753, 24935251, 26272509, 27188386, 29154799]; zoledronic acid [PMID 24714768].
TGFB2 is in a complex with RORA.